Organism: Homo sapiens
Source: CORUM
Cell line: PS120 cells
Purification: coimmunoprecipitation
Reference: PMID 12075354

Subunits (2):
- NHERF1 (NHERF family PDZ scaffold protein 1): Na(+)/H(+) exchange regulatory cofactor NHE-RF1
- PTH1R (parathyroid hormone 1 receptor): Parathyroid hormone/parathyroid hormone-related peptide receptor

Complex: PTH1R-SLC9A3R1 complex
PTH1R interacts with Na(+)/H(+) exchanger regulatory factors (NHERF) 1 and 2. This interaction seems to play a critical role in determining G protein coupling, switching the G protein coupling preference of PTH1R toward Gq/11 from Gs. Further molecular studies have demonstrated that, although the interaction of PTH1R with NHERF1 enhances Gq/11 coupling without affecting Gi or Gs coupling, the interaction of PTH1R with NHERF2 alters coupling to these G proteins in a manner favoring activation of Gq/11 and reduction of cAMP generation, i.e. promoting Gi coupling and inhibiting Gs coupling (PMID: 28363951).
Synonyms: NHERF1-PTH1R complex
Functions: G protein-coupled receptor signaling pathway
